Type: synthetic organic

Targets:
- casein kinase 2, alpha 1 polypeptide subunit [CSNK2A1] (inhibitor, binding; pKd 7.3; human; PMID 40493957)
- casein kinase 2, alpha 1 polypeptide subunit [CSNK2A1] (inhibitor, inhibition; pIC50 7.8; human; PMID 40493957)

Ligand: KDX1381